4-dimethylaminochalcone
Homo sapiens, Comparative Toxicogenomics Database, MeSH C480828

4-dimethylaminochalcone results in decreased activity of protein:
- ACHE, MAOB (PMID 31271801)
